Lipoprotein biosynthesis (diacylglyceryl transfer) in Streptococcus pyogenes serotype M18 (strain MGAS8232)

Class: Protein modification

Member: Phosphatidylglycerol--prolipoprotein diacylglyceryl transferase, gene lgt (spyM18_0654), UniProt P60964, EC 2.5.1.145
  L-cysteinyl-[prolipoprotein] + a 1,2-diacyl-sn-glycero-3-phospho-(1'-sn-glycerol) = an S-1,2-diacyl-sn-glyceryl-L-cysteinyl-[prolipoprotein] + sn-glycerol 1-phosphate + H(+) [RHEA:56712]
  Location: Cell membrane; Multi-pass membrane protein
  Function: Catalyzes the transfer of the diacylglyceryl group from phosphatidylglycerol to the sulfhydryl group of the N-terminal cysteine of a prolipoprotein, the first step in the formation of mature lipoproteins.
  Evidence for the pathway: by sequence model
